Ligand: IL-3
Type: peptide

Targets:
Interleukin-3 receptor [IL3RA|CSF2RB] (agonist; human)
Interleukin 3 receptor, α subunit [IL3RA] (agonist, non-selective; human)